Signaling in Macrophage Activation (SBML model, repository sybila/biodivine-boolean-models) (part 3 of 4)

Publication: PMID 18433497

BACKGROUND: The complex yet flexible cellular response to pathogens is orchestrated by the interaction of multiple signalling and metabolic pathways. The molecular regulation of this response has been studied in great detail but comprehensive and unambiguous diagrams describing these events are generally unavailable. Four key signalling cascades triggered early-on in the innate immune response are the toll-like receptor, interferon, NF-kappaB and apoptotic pathways, which co-operate to defend cells against a given pathogen. However, these pathways are commonly viewed as separate entities rather than an integrated network of molecular interactions. RESULTS: Here we describe the construction of a logically represented pathway diagram which attempts to integrate these four pathways central to innate immunity using a modified version of the Edinburgh Pathway Notation. The pathway map is available in a number of electronic formats and editing is supported by yEd graph editor software. CONCLUSION: The map presents a powerful visual aid for interpreting the available pathway interaction knowledge and underscores the valuable contribution well constructed pathway diagrams make to communicating large amounts of molecular interaction data. Furthermore, we discuss issues with the limitations and scalability of pathways presented in this fashion, explore options for automated layout of large pathway networks and demonstrate how such maps can aid the interpretation of functional studies.

- TIRAP [cytosol]: symbol S_274; initial 0; levels 0-1. Uniprot ID: P58753
- SOCS1 [cytosol]: symbol S_275; initial 0; levels 0-1. Suppressor of cytokine signaling 1 Uniprot ID: O15524 Gene Name: SOCS1
- CASP6cytoplasm [cytosol]: symbol S_276; initial 0; levels 0-1. Uniprot ID: P55212
- PDCD8nucleus [cytosol]: symbol S_277; initial 0; levels 0-1. Uniport ID: O95831
- tBID [cytosol]: symbol S_278; initial 0; levels 0-1
- GAS2 [cytosol]: symbol S_279; initial 0; levels 0-1. Uniprot ID: O43903
- PSMB9gene [cytosol]: symbol S_280; initial 0; levels 0-1. Uniprot ID: P28065
- RELAp65_NFKB1p50cytoplasm [cytosol]: symbol S_281; initial 0; levels 0-1
- PRKCD [cytosol]: symbol S_282; initial 0; levels 0-1
- BCL3_NFKB2p52_NFKB2p52 [cytosol]: symbol S_283; initial 0; levels 0-1. Uniprot ID: P20749 Uniprot ID: 00653
- TNFSF10gene [cytosol]: symbol S_284; initial 0; levels 0-1. Uniprot ID: P50591
- TNFRSF10Bgene [cytosol]: symbol S_285; initial 0; levels 0-1. Uniport ID: O14763
- BAG4 [cytosol]: symbol S_286; initial 0; levels 0-1. Unprot ID: O95429
- TLR5_MYD88_IRAK1_IRAK4 [cytosol]: symbol S_287; initial 0; levels 0-1. Uniprot ID: O60602 Uniprot ID: Q99836 Uniprot ID: O43187 Uniprot ID: P51617 Uniprot ID: Q9NWZ3
- TLR9 [cytosol]: symbol S_288; initial 0; levels 0-1. Uniprot ID: Q9NR96
- TLR3_TICAM1_TICAM2_TRAF6 [cytosol]: symbol S_289; initial 0; levels 0-1. Uniprot ID: O15455 Uniprot ID: Q8IUC6 Uniprot ID: Q86XR7 Uniprot ID: Q9Y4K3
- IRF1cytoplasm [cytosol]: symbol S_290; initial 0; levels 0-1. Uniprot ID: P10914
- ProCASP3 [cytosol]: symbol S_291; initial 0; levels 0-1
- G1P3gene [cytosol]: symbol S_292; initial 0; levels 0-1. Uniprot ID: P09912
- STAT1_STAT1_IRF9cytoplasm [cytosol]: symbol S_293; initial 0; levels 0-1
- NFKB2p100_RELBcytoplasm [cytosol]: symbol S_294; initial 0; levels 0-1. Uniprot ID: Q00653 Uniprot ID: Q01201
- PDCD8_HSPA1A [cytosol]: symbol S_295; initial 0; levels 0-1. Uniprot ID: O95831 Uniprot ID: P08107
- Apoptosome [cytosol]: symbol S_296; initial 0; levels 0-1. Represents the apoptosome, an multimeric protein complex that mediates the activation of apoptosis [1,2].
- MAP3K7 [cytosol]: symbol S_297; initial 0; levels 0-1. Uniprot ID: Q99759 null null null
- APAF1_CYCS [cytosol]: symbol S_298; initial 0; levels 0-1. Uniprot ID: O14727 Uniprot ID: P99999
- ProCASP7 [cytosol]: symbol S_299; initial 0; levels 0-1
- RIPK1 [cytosol]: symbol S_300; initial 0; levels 0-1. Uniport ID: Q13546
- TYK2 [cytosol]: symbol S_301; initial 0; levels 0-1. Uniprot ID: P29597
- TLR3 [cytosol]: symbol S_302; initial 0; levels 0-1. Uniprot ID: O15455
- PDCD8mitochondria [cytosol]: symbol S_303; initial 0; levels 0-1. Uniport ID: O95831
- IKBKG [cytosol]: symbol S_304; initial 0; levels 0-1. Uniprot ID: Q9Y6K9
- CASP10 [cytosol]: symbol S_306; initial 0; levels 0-1. Uniprot ID: Q92851
- IRF3_IRF5cytoplasm [cytosol]: symbol S_307; initial 0; levels 0-1. Uniprot ID: Q14653 Uniprot ID: Q13568
- TLR2_TLR6_TOLLIP_MYD88_IRAK1_IRAK4_TRAF6 [cytosol]: symbol S_308; initial 0; levels 0-1. Uniprot ID: O60603 Uniprot ID: Q9Y2C9 Uniprot ID: Q9H0E2
- TNFRSF17 [cytosol]: symbol S_309; initial 0; levels 0-1. Uniprot ID: Q02223
- IRF2gene [cytosol]: symbol S_310; initial 0; levels 0-1. Uniprot ID: P14316
- TLR9_MYD88_IRAK1_IRAK4 [cytosol]: symbol S_311; initial 0; levels 0-1. Uniprot ID: Q9NR96 Uniprot ID: Q99836 Uniprot ID: P51617 Uniprot ID: Q9NWZ3
- GBP1gene [cytosol]: symbol S_312; initial 0; levels 0-1. Uniprot ID: P32455
- PKA [cytosol]: symbol S_313; initial 0; levels 0-1
- RIPK1gene [cytosol]: symbol S_314; initial 0; levels 0-1. Uniport ID: Q13546
- IRF3 [cytosol]: symbol S_316; initial 0; levels 0-1. Unprot ID: Q14653
- Fragmented_DNAcytoplasm [cytosol]: symbol S_317; initial 0; levels 0-1
- ILIB_IL1R1 [cytosol]: symbol S_318; initial 0; levels 0-1
- FASLGgene [cytosol]: symbol S_319; initial 0; levels 0-1. Uniprot ID: P48023
- MDM2gene [cytosol]: symbol S_320; initial 0; levels 0-1. Uniprot ID: Q00987
- PRKRAgene [cytosol]: symbol S_321; initial 0; levels 0-1. Uniport ID: O75569

Logical rules
- TLR9_TLR9 [cytosol]: level 1 if S_288 = 1 and S_243 = 1; otherwise 0
   inputs: TLR9 [cytosol] (activates), Viral_Bacterial_CpG [cytosol] (activates)
- NOS2Agene [cytosol]: level 1 if S_305 = 1; otherwise 0
   inputs: External_Activator [extracellular] (activates), IRF2 [cytosol] (inhibits)
- IFNGR1 [cytosol]: level 1 if S_305 = 1; otherwise 0
   inputs: External_Activator [extracellular] (activates)
- LMNA [cytosol]: level 1 if S_305 = 1; otherwise 0
   inputs: External_Activator [extracellular] (activates)
- MAP3K7IP1 [cytosol]: level 1 if S_305 = 1; otherwise 0
   inputs: External_Activator [extracellular] (activates)
- NFKBIA_RELAp65_NFKB1p50 [cytosol]: level 1 if S_221 = 1 and S_205 = 1 and S_231 = 1 and S_239 = 1 or S_102 = 1 and S_205 = 1 and S_231 = 1 and S_239 = 1; otherwise 0
   inputs: TNF_IKBKG_Complex [cytosol] (activates), RELA_p65 [cytosol] (activates), IKBKG_CHUK_IKBKB [cytosol] (activates), NFKBIA [cytosol] (activates), NFKB1_p50 [cytosol] (activates)
- CASP6nucleus [cytosol]: level 1 if S_276 = 1; otherwise 0
   inputs: CASP6cytoplasm [cytosol] (activates)
- CASP2 [cytosol]: level 1 if S_153 = 1 and S_317 = 1; otherwise 0
   inputs: ProCASP2 [cytosol] (activates), Fragmented_DNAcytoplasm [cytosol] (activates)
- IRF3_IRF3nucleus [cytosol]: level 1 if S_184 = 1; otherwise 0
   inputs: IRF3_IRF3cytoplasm [cytosol] (activates)
- NFKB2p100 [cytosol]: level 1 if S_305 = 1; otherwise 0
   inputs: External_Activator [extracellular] (activates)
- TLR3_TICAM1_TICAM2 [cytosol]: level 1 if S_267 = 1 and S_38 = 1 and S_225 = 1; otherwise 0
   inputs: TICAM1 [cytosol] (activates), TLR3_TLR3 [cytosol] (activates), TICAM2 [cytosol] (activates)
- STAT1_STAT2 [cytosol]: level 1 if S_156 = 1 and S_68 = 1; otherwise 0
   inputs: STAT1 [cytosol] (activates), STAT2 [cytosol] (activates)
- TLR2_TLR6 [cytosol]: level 1 if S_132 = 1 and S_258 = 1 and S_183 = 1; otherwise 0
   inputs: Diacyl_Lipopeptides [cytosol] (activates), TLR6 [cytosol] (activates), TLR2 [cytosol] (activates)
- TLR3_TICAM1_TICAM2_TBK1 [cytosol]: level 1 if S_12 = 1 and S_17 = 1; otherwise 0
   inputs: TLR3_TICAM1_TICAM2 [cytosol] (activates), TBK1 [cytosol] (activates)
- TNFSF10_TNFRSF10A [cytosol]: level 1 if S_165 = 1 and S_186 = 1; otherwise 0
   inputs: TNFRSF10A [cytosol] (activates), TNFSF10 [extracellular] (activates)
- TBK1 [cytosol]: level 1 if S_305 = 1; otherwise 0
   inputs: External_Activator [extracellular] (activates)
- IRF7_IRF7nucleus [cytosol]: level 1 if S_151 = 1; otherwise 0
   inputs: IRF7_IRF7cytoplasm [cytosol] (activates)
- CD40_CD40LG [cytosol]: level 1 if S_157 = 1 and S_75 = 1; otherwise 0
   inputs: CD40 [cytosol] (activates), CD40LG [extracellular] (activates)
- dsRNA [cytosol]: level 1 if S_120 = 1; otherwise 0
   inputs: Virus [extracellular] (activates)
- IFNA_IFNA [cytosol]: level 1 if S_60 = 1; otherwise 0
   inputs: IFNA [extracellular] (activates)
- STAT1_STAT1cytoplasm [cytosol]: level 1 if S_156 = 1 and S_282 = 1; otherwise 0
   inputs: PRKCD [cytosol] (activates), STAT1 [cytosol] (activates)
- IFNAR1 [cytosol]: level 1 if S_305 = 1; otherwise 0
   inputs: External_Activator [extracellular] (activates)
- DAXX [cytosol]: level 1 if S_305 = 1; otherwise 0
   inputs: External_Activator [extracellular] (activates)
- TAP1gene [cytosol]: level 1 if S_66 = 1 or S_78 = 1; otherwise 0
   inputs: IRF1_IRF1nucleus [cytosol] (activates), IRF2 [cytosol] (activates)
- APAF1 [cytosol]: level 1 if S_305 = 1; otherwise 0
   inputs: External_Activator [extracellular] (activates)
- TOLLIP [cytosol]: level 1 if S_305 = 1; otherwise 0
   inputs: External_Activator [extracellular] (activates)
- IFR5gene [cytosol]: level 1 if S_230 = 1 or S_144 = 1; otherwise 0
   inputs: TP53nucleus [cytosol] (activates), STAT1_STAT1_IRF9nucleus [cytosol] (activates)
- CREBBP [cytosol]: level 1 if S_305 = 1; otherwise 0
   inputs: External_Activator [extracellular] (activates)
- BAD [cytosol]: level 1 if S_315 = 1; otherwise 0
   inputs: Mitochondrial_Activator [extracellular] (activates)
- TNF_BAG4_TNFRSF1A [cytosol]: level 1 if S_145 = 1 and S_58 = 1; otherwise 0
   inputs: BAG4_TNFRSF1A [cytosol] (activates), TNF [extracellular] (activates)
- MAP3K7IP1_MAP3K7IP2_MAP3K7 [cytosol]: level 1 if S_40 = 1 and S_297 = 1 and S_96 = 1 and S_6 = 1 or S_51 = 1 and S_297 = 1 and S_96 = 1 and S_6 = 1 or S_134 = 1 and S_297 = 1 and S_96 = 1 and S_6 = 1 or S_242 = 1 and S_297 = 1 and S_96 = 1 and S_6 = 1 or S_188 = 1 and S_297 = 1 and S_96 = 1 and S_6 = 1 or S_308 = 1 and S_297 = 1 and S_96 = 1 and S_6 = 1 or S_289 = 1 and S_297 = 1 and S_96 = 1 and S_6 = 1; otherwise 0
   inputs: TLR3_TICAM1_TICAM2_TRAF6 [cytosol] (activates), MAP3K7 [cytosol] (activates), TLR9_MYD88_IRAK1_IRAK4_TRAF6 [cytosol] (activates), TLR7_MYD88_IRAK1_IRAK4_TRAF6 [cytosol] (activates), MAP3K7IP2 [cytosol] (activates), MAP3K7IP1 [cytosol] (activates), TLR2_TLR6_TOLLIP_MYD88_IRAK1_IRAK4_TRAF6 [cytosol] (activates), TLR5_MYD88_IRAK1_IRAK4_TRAF6 [cytosol] (activates), TLR1_TLR2_TIRAP_MYD88_IRAK2_IRAK1_IRAK4_TRAF6 [cytosol] (activates), ILIB_IL1R1_MYD88_IRAK1_IRAK4_TRAF6 [cytosol] (activates)
- IKBKB [cytosol]: level 1 if S_305 = 1; otherwise 0
   inputs: External_Activator [extracellular] (activates)
- TRAF2cytoplasm [cytosol]: level 1 if S_305 = 1; otherwise 0
   inputs: External_Activator [extracellular] (activates)
- FAF1 [cytosol]: level 1 if S_305 = 1; otherwise 0
   inputs: External_Activator [extracellular] (activates)
- TLR7_TLR7 [cytosol]: level 1 if S_211 = 1 and S_119 = 1; otherwise 0
   inputs: TLR7 [cytosol] (activates), ssRNA [cytosol] (activates)
- TNF_TNFRSF1A [cytosol]: level 1 if S_31 = 1; otherwise 0
   inputs: TNF_BAG4_TNFRSF1A [cytosol] (activates)
- TICAM1 [cytosol]: level 1 if S_305 = 1; otherwise 0
   inputs: External_Activator [extracellular] (activates)
- IRF5_IRF5nucleus [cytosol]: level 1 if S_135 = 1; otherwise 0
   inputs: IRF5_IRF5cytoplasm [cytosol] (activates)
- TLR7_MYD88_IRAK1_IRAK4_TRAF6 [cytosol]: level 1 if S_108 = 1 and S_80 = 1; otherwise 0
   inputs: TRAF6 [cytosol] (activates), TLR7_MYD88_IRAK1_IRAK4 [cytosol] (activates)
- CHUK_CHUK [cytosol]: level 1 if S_229 = 1 and S_112 = 1; otherwise 0
   inputs: CHUK [cytosol] (activates), MAP3K14 [cytosol] (activates)
- CFLAR [cytosol]: level 1 if S_305 = 1; otherwise 0
   inputs: External_Activator [extracellular] (activates)
- TNF_TNFRSF1A_FADD_TRADD_TRAF2_RIPK1 [cytosol]: level 1 if S_127 = 1 and S_34 = 1 and S_300 = 1; otherwise 0
   inputs: TRAF2cytoplasm [cytosol] (activates), RIPK1 [cytosol] (activates), TNF_TNFRSF1A_FADD_TRADD [cytosol] (activates)
- IKBKE_TBK1 [cytosol]: level 1 if S_269 = 1 and S_192 = 1 and S_17 = 1; otherwise 0
   inputs: TLR4_TICAM1_TICAM2 [cytosol] (activates), IKBKE [cytosol] (activates), TBK1 [cytosol] (activates)
- CASP8 [cytosol]: level 1 if S_61 = 1 and (S_214 = 1 or S_115 = 1 or S_47 = 1 or S_53 = 1); otherwise 0
   inputs: FASLG_FAS_FADD_FAF1_DAXX [cytosol] (activates), ProCASP8 [cytosol] (activates), TNFSF10_TNFSF10B_FADD [cytosol] (activates), TNFSF10_TNFRSF10A_FADD [cytosol] (activates), FASLG_FAS_FADD_FAF1_DAXX_CFLAR [cytosol] (activates)
- IFNB1_IFNB1 [cytosol]: level 1 if S_198 = 1; otherwise 0
   inputs: IFNB1 [extracellular] (activates)
- TNFSF10_TNFRSF10A_FADD [cytosol]: level 1 if S_16 = 1 and S_92 = 1; otherwise 0
   inputs: FADD [cytosol] (activates), TNFSF10_TNFRSF10A [cytosol] (activates)
- CASP3gene [cytosol]: level 1 if S_86 = 1 or S_39 = 1; otherwise 0
   inputs: CASP3cytoplasm [cytosol] (activates), IRF5_IRF5nucleus [cytosol] (activates)
- PKC [cytosol]: level 1 if S_273 = 1; otherwise 0
   inputs: IRF1_IRF1_Activator [extracellular] (activates)
- BCL2A1gene [cytosol]: level 1 if S_117 = 1; otherwise 0
   inputs: RELAp65_NFBK1p50nucleus [cytosol] (activates)
- TLR1_TLR2_TIRAP_MYD88_IRAK2_IRAK1_IRAK4_TRAF6 [cytosol]: level 1 if S_98 = 1 and S_80 = 1; otherwise 0
   inputs: TLR1_TLR2_TIRAP_MYD88_IRAK2_IRAK1_IRAK4 [cytosol] (activates), TRAF6 [cytosol] (activates)
- TRAF5 [cytosol]: level 1 if S_305 = 1; otherwise 0
   inputs: External_Activator [extracellular] (activates)
- FASLG_FAS_FADD_FAF1_DAXX_CFLAR [cytosol]: level 1 if S_214 = 1 and S_42 = 1; otherwise 0
   inputs: FASLG_FAS_FADD_FAF1_DAXX [cytosol] (activates), CFLAR [cytosol] (activates)
- IRF3_IRF7nucleus [cytosol]: level 1 if S_177 = 1; otherwise 0
   inputs: IRF3_IRF7cytoplasm [cytosol] (activates)
- SOCS3 [cytosol]: level 1 if S_305 = 1; otherwise 0
   inputs: External_Activator [extracellular] (activates)
- JAK2 [cytosol]: level 1 if S_305 = 1; otherwise 0
   inputs: External_Activator [extracellular] (activates)
- BAG4_TNFRSF1A [cytosol]: level 1 if S_286 = 1 and S_181 = 1; otherwise 0
   inputs: BAG4 [cytosol] (activates), TNFRSF1A [cytosol] (activates)
- ProCASP6 [cytosol]: level 1 if S_55 = 1; otherwise 0
   inputs: CASP6_Activator [extracellular] (activates)
- ProCASP8 [cytosol]: level 1 if S_305 = 1; otherwise 0
   inputs: External_Activator [extracellular] (activates)
- IL1Bgene [cytosol]: level 1 if S_139 = 1 and S_261 = 1; otherwise 0
   inputs: IRF8 [cytosol] (activates), SPI1 [cytosol] (activates)
- SOD2gene [cytosol]: level 1 if S_117 = 1; otherwise 0
   inputs: RELAp65_NFBK1p50nucleus [cytosol] (activates)
- IRF7 [cytosol]: level 1 if S_44 = 1; otherwise 0
   inputs: IKBKE_TBK1 [cytosol] (activates)
- IFIT1gene [cytosol]: level 1 if S_39 = 1; otherwise 0
   inputs: IRF5_IRF5nucleus [cytosol] (activates)
- IRF1_IRF1nucleus [cytosol]: level 1 if S_236 = 1; otherwise 0
   inputs: IRF1_IRF1cytoplasm [cytosol] (activates)
- TLR5_TLR5 [cytosol]: level 1 if S_100 = 1 and S_191 = 1; otherwise 0
   inputs: TLR5 [cytosol] (activates), Flagellin [cytosol] (activates)
- STAT2 [cytosol]: level 1 if S_249 = 1; otherwise 0
   inputs: IFNAR [cytosol] (activates)
- IRAK4 [cytosol]: level 1 if S_305 = 1; otherwise 0
   inputs: External_Activator [extracellular] (activates)
- BAK1 [cytosol]: level 1 if S_315 = 1; otherwise 0
   inputs: Mitochondrial_Activator [extracellular] (activates)
- IRF1gene [cytosol]: level 1 if S_169 = 1; otherwise 0
   inputs: STAT1_STAT1nucleus_p2 [cytosol] (activates)
- JAK1 [cytosol]: level 1 if S_305 = 1; otherwise 0
   inputs: External_Activator [extracellular] (activates)
- PARP [cytosol]: level 1 if S_305 = 1; otherwise 0
   inputs: External_Activator [extracellular] (activates)
- ENDOGnucleus [cytosol]: level 1 if S_254 = 1; otherwise 0
   inputs: ENDOGcytoplasm [cytosol] (activates)
- CFLARgene [cytosol]: level 1 if S_117 = 1; otherwise 0
   inputs: RELAp65_NFBK1p50nucleus [cytosol] (activates)
- IRF2 [cytosol]: level 1 if S_76 = 1; otherwise 0
   inputs: IRF2_Activator [extracellular] (activates)
- ProCASP1 [cytosol]: level 1 if S_305 = 1; otherwise 0
   inputs: External_Activator [extracellular] (activates)
- TRAF6 [cytosol]: level 1 if S_305 = 1; otherwise 0
   inputs: External_Activator [extracellular] (activates)
- IRF9 [cytosol]: level 1 if S_305 = 1; otherwise 0
   inputs: External_Activator [extracellular] (activates)
- IFNGR [cytosol]: level 1 if S_138 = 1 and S_4 = 1 and S_57 = 1 and S_103 = 1; otherwise 0
   inputs: IFNGR1 [cytosol] (activates), IFNG [extracellular] (activates), JAK2 [cytosol] (activates), IFNGR2 [cytosol] (activates), SOCS3 [cytosol] (inhibits), SOCS1 [cytosol] (inhibits), PTPN2 [cytosol] (inhibits)
- TRADD [cytosol]: level 1 if S_305 = 1; otherwise 0
   inputs: External_Activator [extracellular] (activates)
- DNA [cytosol]: level 1 if S_305 = 1; otherwise 0
   inputs: External_Activator [extracellular] (activates)
- IL15gene [cytosol]: level 1 if S_66 = 1; otherwise 0
   inputs: IRF1_IRF1nucleus [cytosol] (activates)
- CASP3cytoplasm [cytosol]: level 1 if S_291 = 1 and (S_296 = 1 or S_260 = 1 or S_45 = 1); otherwise 0
   inputs: Apoptosome [cytosol] (activates), ProCASP3 [cytosol] (activates), CASP4 [cytosol] (activates), BIRC4cytoplasm [cytosol] (inhibits), CASP8 [cytosol] (activates), BIRC2 [cytosol] (inhibits)
- NFKB2p52_RELBnucleus [cytosol]: level 1 if S_109 = 1; otherwise 0
   inputs: NFKB2p52_RELBcytoplasm [cytosol] (activates)
- Inactive_DNA_Repair [cytosol]: level 1 if S_128 = 1; otherwise 0
   inputs: IPARP [cytosol] (activates)
- IER3gene [cytosol]: level 1 if S_117 = 1; otherwise 0
   inputs: RELAp65_NFBK1p50nucleus [cytosol] (activates)
- TLR9_MYD88_TRAF6 [cytosol]: level 1 if S_242 = 1; otherwise 0
   inputs: TLR9_MYD88_IRAK1_IRAK4_TRAF6 [cytosol] (activates)
- Inactivation_of_Protein_Synthesis [cytosol]: level 1 if S_161 = 1; otherwise 0
   inputs: EIF2S1 [cytosol] (activates)
- FADD [cytosol]: level 1 if S_305 = 1; otherwise 0
   inputs: External_Activator [extracellular] (activates)
- BIRC2 [cytosol]: level 1 if S_305 = 1; otherwise 0
   inputs: External_Activator [extracellular] (activates)
- IL12Bgene [cytosol]: level 1 if S_66 = 1; otherwise 0
   inputs: IRF1_IRF1nucleus [cytosol] (activates)
- BCL2L1gene [cytosol]: level 1 if S_117 = 1; otherwise 0
   inputs: RELAp65_NFBK1p50nucleus [cytosol] (activates)
- MAP3K7IP2 [cytosol]: level 1 if S_305 = 1; otherwise 0
   inputs: External_Activator [extracellular] (activates)
- BCL2A1 [cytosol]: level 1 if S_117 = 1; otherwise 0
   inputs: RELAp65_NFBK1p50nucleus [cytosol] (activates)
- TLR1_TLR2_TIRAP_MYD88_IRAK2_IRAK1_IRAK4 [cytosol]: level 1 if S_240 = 1 and S_174 = 1 and S_69 = 1 and S_137 = 1 and S_149 = 1 and S_274 = 1; otherwise 0
   inputs: IRAK2 [cytosol] (activates), IRAK4 [cytosol] (activates), TLR1_TLR2 [cytosol] (activates), IRAK1 [cytosol] (activates), MYD88 [cytosol] (activates), TIRAP [cytosol] (activates)
- Cell_Shrinkage [cytosol]: level 1 if S_159 = 1 or S_101 = 1; otherwise 0
   inputs: cGAS2 [cytosol] (activates), cLMNA [cytosol] (activates)
- TLR5 [cytosol]: level 1 if S_305 = 1; otherwise 0
   inputs: External_Activator [extracellular] (activates)
- cGAS2 [cytosol]: level 1 if S_279 = 1 and S_154 = 1; otherwise 0
   inputs: GAS2 [cytosol] (activates), CASP3nucleus [cytosol] (activates)
- IKBKG_CHUK_IKBKB [cytosol]: level 1 if S_304 = 1 and S_229 = 1 and S_33 = 1 and S_32 = 1 or S_266 = 1 and S_229 = 1 and S_33 = 1 and S_304 = 1; otherwise 0
   inputs: CHUK [cytosol] (activates), IKBKB [cytosol] (activates), TLR3_TICAM1_TICAM2_RIPK1_RIPK3 [cytosol] (activates), MAP3K7IP1_MAP3K7IP2_MAP3K7 [cytosol] (activates), IKBKG [cytosol] (activates)
- IFNGR2 [cytosol]: level 1 if S_305 = 1; otherwise 0
   inputs: External_Activator [extracellular] (activates)
- PTP [cytosol]: level 1 if S_305 = 1; otherwise 0
   inputs: External_Activator [extracellular] (activates)
- FAS [cytosol]: level 1 if S_305 = 1; otherwise 0
   inputs: External_Activator [extracellular] (activates)
- APAF1gene [cytosol]: level 1 if S_230 = 1; otherwise 0
   inputs: TP53nucleus [cytosol] (activates)
- TNF_TNFRSF1B [cytosol]: level 1 if S_145 = 1 and S_206 = 1; otherwise 0
   inputs: TNFRSF1B [cytosol] (activates), TNF [extracellular] (activates)
- TLR7_MYD88_IRAK1_IRAK4 [cytosol]: level 1 if S_36 = 1 and S_69 = 1 and S_137 = 1 and S_149 = 1; otherwise 0
   inputs: TLR7_TLR7 [cytosol] (activates), IRAK4 [cytosol] (activates), IRAK1 [cytosol] (activates), MYD88 [cytosol] (activates)
- NFKB2p52_RELBcytoplasm [cytosol]: level 1 if S_180 = 1 and S_190 = 1; otherwise 0
   inputs: Proteasome [cytosol] (activates), NFKB2p100_RELB_Ub [cytosol] (activates)
- Triacyl_Lipopeptides [cytosol]: level 1 if S_121 = 1; otherwise 0
   inputs: Bacteria [extracellular] (activates)
- ProCASP4 [cytosol]: level 1 if S_305 = 1; otherwise 0
   inputs: External_Activator [extracellular] (activates)
- MAP3K14 [cytosol]: level 1 if S_208 = 1 or S_226 = 1 or S_118 = 1; otherwise 0
   inputs: TNFSF13B_TNFRSF17_TRAF5 [cytosol] (activates), CD40_CD40LG_TRAF3 [cytosol] (activates), TNF_TNFRSF1B_TRAF2 [cytosol] (activates)
- BCL2L1_BAD [cytosol]: level 1 if S_257 = 1 and S_30 = 1; otherwise 0
   inputs: BCL2L1mitochondria [cytosol] (activates), BAD [cytosol] (activates)
- TNFSF10_TNFSF10B_FADD [cytosol]: level 1 if S_248 = 1 and S_92 = 1; otherwise 0
   inputs: FADD [cytosol] (activates), TNFSF10_TNFSF10B [cytosol] (activates)
- BBC3gene [cytosol]: level 1 if S_230 = 1; otherwise 0
   inputs: TP53nucleus [cytosol] (activates)
- RELAp65_NFBK1p50nucleus [cytosol]: level 1 if S_281 = 1; otherwise 0
   inputs: RELAp65_NFKB1p50cytoplasm [cytosol] (activates)
- TNFSF13B_TNFRSF17_TRAF5 [cytosol]: level 1 if S_215 = 1 and S_52 = 1; otherwise 0
   inputs: TNFSF13B_TNFRSF17 [cytosol] (activates), TRAF5 [cytosol] (activates)
- ssRNA [cytosol]: level 1 if S_120 = 1; otherwise 0
   inputs: Virus [extracellular] (activates)
- ATF2 [cytosol]: level 1 if S_305 = 1; otherwise 0
   inputs: External_Activator [extracellular] (activates)
- NFKB2p100_NFKB2p100_Ub [cytosol]: level 1 if S_233 = 1 and S_172 = 1; otherwise 0
   inputs: Ub [cytosol] (activates), NFKB2p100_NFKB2p100cytoplasm [cytosol] (activates)
- CXCL10gene [cytosol]: level 1 if S_166 = 1 and (S_10 = 1 or S_54 = 1) or S_173 = 1; otherwise 0
   inputs: ISGF3nucleus [cytosol] (activates), IRF3_IRF3nucleus [cytosol] (activates), CBP [cytosol] (activates), IRF3_IRF7nucleus [cytosol] (activates)
- RELB [cytosol]: level 1 if S_305 = 1; otherwise 0
   inputs: External_Activator [extracellular] (activates)
- ENDOGmitochondria [cytosol]: level 1 if S_315 = 1; otherwise 0
   inputs: Mitochondrial_Activator [extracellular] (activates)
- TNF_TNFRSF1A_FADD_TRADD [cytosol]: level 1 if S_37 = 1 and S_92 = 1 and S_83 = 1; otherwise 0
   inputs: FADD [cytosol] (activates), TRADD [cytosol] (activates), TNF_TNFRSF1A [cytosol] (activates)
- IPARP [cytosol]: level 1 if S_73 = 1 and (S_270 = 1 or S_154 = 1); otherwise 0
   inputs: PARP [cytosol] (activates), CASP7nucleus [cytosol] (activates), CASP3nucleus [cytosol] (activates)
- EP300 [cytosol]: level 1 if S_305 = 1; otherwise 0
   inputs: External_Activator [extracellular] (activates)
- IL1R1 [cytosol]: level 1 if S_305 = 1; otherwise 0
   inputs: External_Activator [extracellular] (activates)
- BCL3 [cytosol]: level 1 if S_305 = 1; otherwise 0
   inputs: External_Activator [extracellular] (activates)
- TLR2 [cytosol]: level 1 if S_305 = 1; otherwise 0
   inputs: External_Activator [extracellular] (activates)
- RIPK3 [cytosol]: level 1 if S_305 = 1; otherwise 0
   inputs: External_Activator [extracellular] (activates)
- ILIB_IL1R1_MYD88_IRAK1_IRAK4_TRAF6 [cytosol]: level 1 if S_272 = 1 and S_80 = 1; otherwise 0
   inputs: TRAF6 [cytosol] (activates), ILIB_IL1R1_MYD88_IRAK1_IRAK4 [cytosol] (activates)
- IRF5_IRF5cytoplasm [cytosol]: level 1 if S_170 = 1; otherwise 0
   inputs: IRF5 [cytosol] (activates)
- FASgene [cytosol]: level 1 if S_117 = 1; otherwise 0
   inputs: RELAp65_NFBK1p50nucleus [cytosol] (activates)